Comt mouse PMID:20618449
GO-CAM causal activity model. Organism: Mus musculus.
Gene products: Comt

Activities:
1. activity of Comt [mutant phenotype: PMID 20618449]
   is causally upstream of or within exploration behavior [mutant phenotype: PMID 20618449]

2. catechol O-methyltransferase activity, enabled by Comt [direct assay: PMID 20618449]